Organism: Escherichia coli K-12 MG1655
Location: Periplasm
General function: Carbohydrate transport and metabolism
Specific function: Part of the binding-protein-dependent transport system AlsBAC for D-allose

## Reactions
D-allopyranose + Adenosine triphosphate + Water => D-allopyranose + Adenosine diphosphate + Hydrogen ion + Phosphate + ADP

## Metabolites
Adenosine triphosphate; ADP; D-allopyranose; D-Allose; Hydrogen ion; Phosphate; Ribose; Water

## References
PMID 9278503, PMID 7610040, PMID 10064713, PMID 16738553, PMID 9401019, PMID 8576032

Protein: D-allose-binding periplasmic protein (alsB, b4088, UniProt P39265); also called ALBP